Pathway figure: Proposed molecular mechanisms of the anti-inflammatory effects of allosteric SHIP1 activation
Paper: Characterization of AQX-1125, a small-molecule SHIP1 activator. Grant R Stenton, et al. Br J Pharmacol. 2013 Mar;168(6):1519-1529. PMC3596655, F8
Text mining of the figure suggests these Homo sapiens genes: PI3, PTEN, PDK1, BTK

Caption: Proposed molecular mechanisms of the anti-inflammatory effects of allosteric SHIP1 activation. PI3Ks are a family of critical intracellular enzymes that catalyse the addition of a phosphate molecule specifically to the 3-position of the inositol ring to generate the D3 phosphoinositides including PIP3. PI3K initiates signalling pathways that regulate, among others, vesicular trafficking, cell proliferation, differentiation, protein translation, proinflammatory mediator production, cell survival, actin cytoskeletal rearrangements and cell migration. Two major PIP3 degradation pathways have been defined, namely, the 3′-phosphatase phosphatase and tensin homolog (PTEN; deleted on chromosome 10; ubiquitously expressed) and 5′-phosphatase SHIP1 (expressed primarily in haematopoietic cells), which convert PIP3 to PI(4,5)P2 and PI(3,4)P2, respectively. Although the PTEN pathway is generally considered a constitutively active pathway, SHIP1 activity is dynamically regulated by the cellular environment. Pharmacological activation of SHIP1 selectively redirects PIP signalling in haematopoietic cells from PIP3-mediated responses to PI(3,4)P2-mediated responses. Although PIP3 promotes degranulation, pro-inflammatory mediator production and chemotaxis via a variety of complex intracellular signalling pathways (solid arrows), PI(3,4)P2 modulates these responses differentially (dashed arrows). Consequently, after SHIP1 activation, the cellular response is shifted to an anti-inflammatory phenotype as evidenced by reduced activation of Akt signalling, attenuated inflammatory mediator production and inhibition of chemotaxis. Akt, protein-serine/threonine kinase activated by PIP3; Btk, Bruton's tyrosine kinase; PDK-1, phosphoinositide-dependent kinase-1; PIP, phosphatidylinositol phosphate; PLCγ, phospholipase C gamma; PTEN, phosphatase and tensin homolog deleted on chromosome 10.
